Hsdl1 (MGI:MGI:1919802)
GO-CAM causal activity model. Organism: Mus musculus.

Annotated activities:
- Hsdl1 has no recorded biological process [no data found: GO_REF:0000015]
- Hsdl1 has no recorded molecular function [no data found: GO_REF:0000015]
Other statements:
- Hsdl1 (located in mitochondrion) [high throughput direct assay: PMID 18614015]